C1c-C1y:O1a+*-*+O2x:C1c+C6a-C1y+C6a; O1a-O2x:*-C1y:C1c-C1y
KEGG reaction class RC00743 (atom-type changes at the reaction centre, the different atoms and the matched atoms)

Substrate-product pairs:
* meso-Tartaric acid / trans-2,3-Epoxysuccinate

Reactions:
* trans-2,3-Epoxysuccinate + H2O <=> meso-Tartaric acid (R02547)

Pathways:
* Glyoxylate and dicarboxylate metabolism (rn00630)
